MNXR163415: menaquinone-9 oxidoreductase (beta-dihydromenaquinone-9-forming)

Reaction: Reduced acceptor + Menaquinone-9 = beta-Dihydromenaquinone-9 + Acceptor
Not balanced or not checked.
Compounds:
- Reduced acceptor (MNXM1102419; keggC:C00030)
- Menaquinone-9 (MNXM1368729; keggC:C21526), C56H80O2, charge 0, SMILES CC(C)=CCC/C(C)=C/CC/C(C)=C/CC/C(C)=C/CC/C(C)=C/CC/C(C)=C/CC/C(C)=C/CC/C(C)=C/CC/C(C)=C/CC1=C(C)C(=O)C2=CC=CC=C2C1=O
- beta-Dihydromenaquinone-9 (MNXM1370047; keggC:C21527), C56H82O2, charge 0, SMILES CC(C)=CCC/C(C)=C/CC/C(C)=C/CC/C(C)=C/CC/C(C)=C/CC/C(C)=C/CC/C(C)=C/CCC(C)CCC/C(C)=C/CC1=C(C)C(=O)C2=CC=CC=C2C1=O
- Acceptor (MNXM8975; keggC:C00028)
EC numbers: 1.3.99.38 (menaquinone-9beta-reductase)

The same reaction in each source database:
- KEGG R11654 (menaquinone-9 oxidoreductase (beta-dihydromenaquinone-9-forming)): Menaquinone-9 + Reduced acceptor <=> beta-Dihydromenaquinone-9 + Acceptor
